SLC40A1: pathway-derived functional interactions
Reactome functional interaction network. Organism: Homo sapiens.

- SLC40A1 is acted on by [expression control] CCNT2, CEBPB, CTCF, EP300, FOS, FOSL2, FOXA1, FOXA2, GATA1, GATA2, HDAC2, HNF4A, HNF4G, HSF1, JUN, JUNB, JUND, MAX, SP1, SPI1, TAL1.
- SLC40A1 is functionally linked, without direction, to [same complex] CP, HEPH.